Reaction: hexacosanoate (MNXM1833) + 2 H(+) (MNXM1) + NADPH (MNXM738702) = hexacosanal (MNXM56322) + NADP(+) (MNXM5) + H2O (WATER)
Mass and charge balanced.

The same reaction in each source database:
- ModelSEED: H2O + NADP + hexacosanal = NADPH + 2 H+ + hexacosanoate

Names: aldehyde dehydrogenase [NAD(P)+]; ALDEHYDE-DEHYDROGENASE-NADORNOP+-RXN.c.metaexp.CPD-7832_CPD-7883_NADP_NADPH; ALDH; aldehyde:NAD(P)+ oxidoreductase; aldehyde dehydrogenase [NAD(P)(+)]
EC numbers: 1.2.1.5 (aldehyde dehydrogenase [NAD(P)(+)])
Source identifiers: ModelSEED rxn36515
MetaNetX MNXR181829
